Equation: 5beta-cholestane-3alpha,7alpha-diol + reduced [NADPH--hemoprotein reductase] + O2 = 5beta-cholestane-3alpha,7alpha,12alpha-triol + oxidized [NADPH--hemoprotein reductase] + H2O + H(+)
Left side:
- 5beta-cholestane-3alpha,7alpha-diol [5β-cholestane-3α,7α-diol]: CHEBI:28047; formula C27H48O2, charge 0; SMILES CC(C)CCC[C@@H](C)[C@H]1CC[C@H]2[C@@H]3[C@H](O)C[C@@H]4C[C@H](O)CC[C@]4(C)[C@H]3CC[C@]12C
- reduced [NADPH--hemoprotein reductase]: GENERIC:11964; reactive part FMNH2 (CHEBI:57618)
- O2 [dioxygen]: CHEBI:15379; formula O2, charge 0; SMILES O=O
Right side:
- 5beta-cholestane-3alpha,7alpha,12alpha-triol [5β-cholestane-3α,7α,12α-triol]: CHEBI:16496; formula C27H48O3, charge 0; SMILES CC(C)CCC[C@@H](C)[C@H]1CC[C@H]2[C@@H]3[C@H](O)C[C@@H]4C[C@H](O)CC[C@]4(C)[C@H]3C[C@H](O)[C@]12C
- oxidized [NADPH--hemoprotein reductase]: GENERIC:11965; reactive part FMN (CHEBI:58210)
- H2O [water]: CHEBI:15377; formula H2O, charge 0; SMILES O
- H(+) [hydron]: CHEBI:15378; formula H, charge 1; SMILES [H+]
Reaction SMILES (left to right): [H][C@@]12C[C@H](O)CC[C@]1(C)[C@@]1([H])CC[C@@]3(C)[C@@]([H])(CC[C@]3([H])[C@H](C)CCCC(C)C)[C@]1([H])[C@H](O)C2.CC1=C(C)C=C2C(=C1)NC1=C(NC(=O)NC1=O)N2C[C@H](O)[C@H](O)[C@H](O)COP(=O)([O-])[O-].O=O>>[H][C@@]12C[C@H](O)CC[C@]1(C)[C@@]1([H])C[C@H](O)[C@@]3(C)[C@@]([H])(CC[C@]3([H])[C@H](C)CCCC(C)C)[C@]1([H])[C@H](O)C2.CC1=C(C)C=C2C(=C1)/N=C1/C(=O)[N-]C(=O)N=C1N2C[C@H](O)[C@H](O)[C@H](O)COP(=O)([O-])[O-].[H]O[H].[H+]
Status: approved, chemically balanced.

Enzymes curated in Swiss-Prot (4 proteins, 4 organisms):
- Homo sapiens (Human): CYP8B1 (Q9UNU6; physiological direction left-to-right; by similarity)
- Mus musculus (Mouse): Cyp8b1 (O88962; physiological direction left-to-right; by similarity)
- Oryctolagus cuniculus (Rabbit): CYP8B1 (O02766; physiological direction left-to-right; curator inference; PMID:6811268)
- Sus scrofa (Pig): CYP8B1 (Q7YRB2; physiological direction left-to-right; by similarity)

Literature: PMID:10747975, PMID:39214664, PMID:12543708, PMID:14643796, PMID:6811268, PMID:12069850

Enzyme classification: EC 1.14.14.139, 5beta-cholestane-3alpha,7alpha-diol 12alpha-hydroxylase
Gene Ontology function: GO:0008397 sterol 12-alpha-hydroxylase activity
Cross-references: MetaCyc 1.14.13.96-RXN; KEGG R07204
Rhea entry RHEA:15261.
